MNXR186580: reaction in the MetaNetX namespace

Reaction: RNA-Ligase-L-lysine-adenylate + 2 H(+) + 3-Prime-Phosphate-Terminated-RNAs = BCCP-monomers + RNA-with-3-prime-pp-5-prime-A-cap
Mass and charge balanced.
Compounds:
- RNA-Ligase-L-lysine-adenylate (MNXM1091410; seedM:cpd36531), C16H24N7O7P*2, charge 0, SMILES [*][NH2+][C@@H](CCCCNP(=O)([O-])OC[C@H]1O[C@@H](N2C=NC3=C(N)N=CN=C32)[C@H](O)[C@@H]1O)C([*])=O
- H(+) (MNXM1; mnx:PROTON), H, charge 1, SMILES [H+]
- 3-Prime-Phosphate-Terminated-RNAs (MNXM728801; seedM:cpd22056), C5H7O10P2*2, charge -3, SMILES [*]OP(=O)([O-])OC[C@H]1O[C@@H]([*])[C@H](O)[C@@H]1OP(=O)([O-])[O-]
- BCCP-monomers (MNXM16230; seedM:cpd22422), C6H14N2O*2, charge 2, SMILES [*][NH2+][C@@H](CCCC[NH3+])C([*])=O
- RNA-with-3-prime-pp-5-prime-A-cap (MNXM744272; seedM:cpd36638), C15H19N5O16P3*2, charge -3, SMILES [*]OP(=O)([O-])OC[C@H]1O[C@@H]([*])[C@H](O)[C@@H]1OP(=O)([O-])OP(=O)([O-])OC[C@H]1O[C@@H](N2C=NC3=C(N)N=CN=C32)[C@H](O)[C@@H]1O

The same reaction in each source database:
- ModelSEED rxn45917: 2 H+ + 3-Prime-Phosphate-Terminated-RNAs + RNA-Ligase-L-lysine-adenylate = BCCP-monomers + RNA-with-3-prime-pp-5-prime-A-cap
